ModelSEED model template for human. Each reaction is followed by the functional roles that bring it into a model.

2-Chloro-5-oxo-2,5-dihydrofuran-2-acetate <=> H+ + 3-Chloro-cis,cis-muconate (rxn02970; conditional)
H+ + 3-Chloro-cis,cis-muconate <=> CO2 + Cl- + Protoanemonin (rxn03691; conditional)
Cl- + trans-2-Chlorodienelactone <=> 2,5-Dichloro-cis,cis-muconate (rxn03693; conditional)
O2 + Quinol <=> H+ + 4-Hydroxymuconic semialdehyde (rxn03560; gapfilling)
H2O + NAD + 4-Hydroxymuconic semialdehyde <=> NADH + 2 H+ + Maleylacetate (rxn03551; conditional)
H2O + 4-Carboxymethylenebut-2-en-4-olide <=> H+ + Maleylacetate (rxn02747; conditional)
H2O + trans-4-Carboxymethylenebut-2-en-4-olide <=> H+ + Maleylacetate (rxn04653; conditional)
NADPH + O2 + H+ + Resorcin <=> H2O + NADP + Hydroxyquinol (rxn03563; conditional)
O2 + Hydroxyquinol <=> 2 H+ + Maleylacetate (rxn02745; conditional)
  requires: hydroxyquinol 1,2-dioxygenase (EC 1.13.11.37)
H2O + Chloroacetic acid <=> H+ + Cl- + Glycolate (rxn03599; conditional)
2,4-Dichloro-cis,cis-muconate <=> Cl- + trans-2-Chlorodienelactone (rxn03694; conditional)
Benzene hexachloride <=> H+ + Cl- + gamma-Pentachlorocyclohexene (rxn03687; conditional)
gamma-Pentachlorocyclohexene <=> H+ + Cl- + 1,3,4,6-Tetrachloro-1,4-cyclohexadiene (rxn03688; conditional)
H2O + 1,3,4,6-Tetrachloro-1,4-cyclohexadiene <=> H+ + Cl- + 2,4,5-Trichloro-2,5-cyclohexadiene-1-ol (rxn03670; conditional)
H2O + 2,4,5-Trichloro-2,5-cyclohexadiene-1-ol <=> H+ + Cl- + 2,5-Dichloro-2,5-cyclohexadiene-1,4-diol (rxn03671; conditional)
NAD + 2,5-Dichloro-2,5-cyclohexadiene-1,4-diol <=> NADH + H+ + 2,5-Dichlorohydroquinone (rxn03557; conditional)
2 GSH + 2,5-Dichlorohydroquinone <=> H+ + Cl- + Oxidized glutathione + Chloroquinol (rxn03581; conditional)
H+ + Cl- + Trichlorobenzene A <=> 1,3,4,6-Tetrachloro-1,4-cyclohexadiene (rxn03779; gapfilling)
NAD + 3,6-Dichloro-cis-1,2-dihydroxycyclohexa-3,5-diene <=> NADH + H+ + 3,6-Dichlorocatechol (rxn03698; conditional)
O2 + 3,6-Dichlorocatechol <=> 2 H+ + 2,5-Dichloro-cis,cis-muconate (rxn03709; gapfilling)
O2 + 2-Oxoglutarate + 2,4-D <=> CO2 + Succinate + Glyoxalate + 2,4-Dichlorophenol (rxn03719; gapfilling)
NADPH + O2 + H+ + 2,4-Dichlorophenol <=> H2O + NADP + 3,5-Dichlorocatechol (rxn02807; conditional)
O2 + 3,5-Dichlorocatechol <=> 2 H+ + 2,4-Dichloro-cis,cis-muconate (rxn03707; gapfilling)
NADH + O2 + H+ + p-Dichlorobenzene <=> NAD + 3,6-Dichloro-cis-1,2-dihydroxycyclohexa-3,5-diene (rxn03729; conditional)
NADH + O2 + 2 H+ + 2,6-Dichlorophenol <=> H2O + NAD + 2,6-Dichlorohydroquinone (rxn03748; conditional)
H2O + O2 + 2,6-Dichlorohydroquinone <=> 3 H+ + Cl- + 2-Chloromaleylacetate (rxn03708; gapfilling)
H2O + cis-2-Chlorodienelactone <=> H+ + 2-Chloromaleylacetate (rxn03801; conditional)
cis-2-Chlorodienelactone <=> trans-2-Chlorodienelactone (rxn03142; conditional)
2 NADH + O2 + 2 H+ + 2,4,6-Trichlorophenol <=> H2O + 2 NAD + Cl- + 2,6-Dichlorohydroquinone (rxn03749; conditional)
H2O + 2,6-Dichlorohydroquinone <=> H+ + Cl- + 6-Chlorohydroxyquinol (rxn03745; gapfilling)
5,6-Dichloro-1,3-cyclohexadiene <=> H+ + Cl- + Chlorobenzene (rxn03824; gapfilling)
O2 + 2 4-CPA <=> 2 Glyoxalate + 2 p-Chlorophenol (rxn03786; gapfilling)
NADPH + O2 + H+ + p-Chlorophenol <=> H2O + NADP + 4-Chlorocatechol (rxn03741; conditional)
O2 + 4-Chlorocatechol <=> 2 H+ + 3-Chloro-cis,cis-muconate (rxn02969; conditional)
  requires: catechol 1,2-dioxygenase (EC 1.13.11.1)
NADH + O2 + H+ + Trichlorobenzene A <=> NAD + 3,4,6-Trichloro-cis-1,2-dihydroxycyclohexa-3,5-diene (rxn04646; conditional)
NAD + 3,4,6-Trichloro-cis-1,2-dihydroxycyclohexa-3,5-diene <=> NADH + H+ + 3,4,6-Trichlorocatechol (rxn04647; conditional)
O2 + 3,4,6-Trichlorocatechol <=> 2 H+ + 2,3,5-Trichloro-cis,cis-muconate (rxn04648; conditional)
  requires: catechol 1,2-dioxygenase (EC 1.13.11.1)
H2O + 2,5-Dichloro-carboxymethylenebut-2-en-4-olide <=> H+ + 2,5-Dichloro-4-oxohex-2-enedioate (rxn04650; conditional)
2 NADH + H+ + 2,5-Dichloro-4-oxohex-2-enedioate <=> 2 NAD + Cl- + 2-Chloro-3-oxoadipate (rxn04663; conditional)
2,3,5-Trichloro-cis,cis-muconate <=> Cl- + 2,5-Dichloro-carboxymethylenebut-2-en-4-olide (rxn04649; conditional)
O2 + 3-Chlorocatechol <=> 2 H+ + 2-Chloro-cis,cis-muconate (rxn04654; conditional)
  requires: catechol 1,2-dioxygenase (EC 1.13.11.1)
2-Chloro-cis,cis-muconate <=> Cl- + trans-4-Carboxymethylenebut-2-en-4-olide (rxn07169; conditional)
H+ + Cl- + Oxidized glutathione + Quinol <=> 2 GSH + Chloroquinol (rxn06893; conditional)
NADH + O2 + H+ + Chlorobenzene <=> NAD + 3-Chloro-cis-1,2-dihydroxycyclohexa-3,5-diene (rxn04671; conditional)
NAD + 3-Chloro-cis-1,2-dihydroxycyclohexa-3,5-diene <=> NADH + H+ + 3-Chlorocatechol (rxn04672; conditional)
2 NADPH + O2 + H+ + PCP <=> H2O + 2 NADP + Cl- + Tetrachlorohydroquinone (rxn06545; conditional)
2 GSH + Tetrachlorohydroquinone <=> H+ + Cl- + Oxidized glutathione + 2,3,6-Trichlorohydroquinone (rxn03702; gapfilling)
2 GSH + 2,3,6-Trichlorohydroquinone <=> Cl- + Oxidized glutathione + 2,6-Dichlorohydroquinone (rxn03703; gapfilling)
Tetrachloro-cis,cis-muconate <=> Cl- + 2,3,5-Trichlorodienelactone (rxn15997; gapfilling)
2-Chloro-5-oxo-2,5-dihydrofuran-2-acetate <=> H+ + Cl- + 4-Carboxymethylenebut-2-en-4-olide (rxn06711; gapfilling)
H2O + beta-BHC <=> H+ + Cl- + beta-2,3,4,5,6-Pentachlorocyclohexanol (rxn07484; conditional)
H2O + beta-2,3,4,5,6-Pentachlorocyclohexanol <=> H+ + Cl- + beta-2,3,5,6-Tetrachloro-1,4-cyclohexanediol (rxn07485; conditional)
O2 + 3-Chlorocatechol <=> H+ + 3-Chloro-2-hydroxymuconic semialdehyde (rxn07618; conditional)
  requires: biphenyl-2,3-diol 1,2-dioxygenase (EC 1.13.11.39)
NADH + O2 + H+ + 2,4,5-Trichlorophenoxyacetic acid <=> H2O + NAD + Glyoxalate + 2,4,5-Trichlorophenol (rxn11653; conditional)
2 NADH + O2 + H+ + 2,4,5-Trichlorophenol <=> H2O + 2 NAD + Cl- + 2,5-Dichlorohydroquinone (rxn03747; conditional)
2 NADH + O2 + H+ + 2,5-Dichlorohydroquinone <=> H2O + 2 NAD + Cl- + 5-Chloro-1,2,4-trihydroxybenzene (rxn03746; conditional)
5-Chloro-1,2,4-trihydroxybenzene <=> 2 H+ + Cl- + Hydroxybenzoquinone (rxn06908; conditional)
NADH + O2 + H+ + 1,2,3,4-Tetrachlorobenzene => NAD + cis-Chlorobenzene dihydrodiol (rxn15992; gapfilling)
NAD + cis-Chlorobenzene dihydrodiol => NADH + 2 H+ + Tetrachlorocatechol (rxn15994; gapfilling)
O2 + Tetrachlorocatechol => H+ + Tetrachloro-cis,cis-muconate (rxn15996; gapfilling)
NADPH + O2 + H+ + 1,2,3,4-Tetrachlorobenzene => NADP + cis-Chlorobenzene dihydrodiol (rxn15993; gapfilling)
NADP + cis-Chlorobenzene dihydrodiol => NADPH + 2 H+ + Tetrachlorocatechol (rxn15995; gapfilling)
H2O + 2,3,5-Trichlorodienelactone => H+ + 2,3,5-Trichloromaleylacetate (rxn15998; gapfilling)
2 NADH + H+ + 2,3,5-Trichloromaleylacetate <=> 2 NAD + Cl- + 2,4-Dichloro-3-oxoadipate (rxn15999; gapfilling)
CO2 => 2,4-Dichloro-3-oxoadipate (rxn16001; gapfilling)
O2 + 4-Chlorocatechol <=> H+ + 5-Chloro-2-hydroxymuconic semialdehyde (rxn03706; conditional)
  requires: catechol 2,3-dioxygenase (EC 1.13.11.2)
2,4,5-Trichloro-2,5-cyclohexadiene-1-ol <=> H+ + Cl- + 2,5-DCP (rxn03780; gapfilling)
H2O + Protoanemonin <=> H+ + cis-Acetylacrylate (rxn03800; conditional)
NADH + 2-Chloromaleylacetate <=> NAD + Cl- + Maleylacetate (rxn06904; conditional)
2 NADPH + H+ + 2,3,5-Trichloromaleylacetate <=> 2 NADP + Cl- + 2,4-Dichloro-3-oxoadipate (rxn16000; gapfilling)

Name of this pathway: Chlorocyclohexane and chlorobenzene degradation